MIR657 (Homo sapiens): relations recorded in Comparative Toxicogenomics Database

MIR657 is affected by Resveratrol [PMID 20637737]; benzo[a]pyrene [PMID 27901495].